Set: ATWRKY53_CONFIRMED_AND_UNCONFIRMED
Species: Arabidopsis thaliana
Database: PlantGSEA
Description: Confirmed and Unconfirmed target genes of transcription factor: AtWRKY53
Collection: other

Genes (57):
- APEM9 (3-phosphoinositide-dependent protein kinase-1)
- AT3G01015 (TPX2 (targeting protein for Xklp2) protein family)
- AT3G06180 (Ribosomal protein L34e superfamily protein)
- AT3G13062 (Polyketide cyclase/dehydrase and lipid transport superfamily protein)
- AT3G42950 (Pectin lyase-like superfamily protein)
- AT3G51210 (P-loop containing nucleoside triphosphate hydrolases superfamily protein)
- AT3G52990 (Pyruvate kinase family protein)
- AT3G54120 (Reticulon family protein)
- AT4G26120 (Ankyrin repeat family protein / BTB/POZ domain-containing protein)
- AT4G36180 (Leucine-rich receptor-like protein kinase family protein)
- AT5G01890 (Leucine-rich receptor-like protein kinase family protein)
- AT5G03500 (Mediator complex, subunit Med7)
- AT5G15510 (TPX2 (targeting protein for Xklp2) protein family)
- AT5G17010 (Major facilitator superfamily protein)
- AT5G19030 (RNA-binding (RRM/RBD/RNP motifs) family protein)
- AT5G48900 (Pectin lyase-like superfamily protein)
- CAT1 (catalase 1)
- CAT2 (cationic amino acid transporter 2)
- CAT3 (catalase 3)
- CBF2 (C-repeat/DRE binding factor 2)
- CSLA01 (cellulose synthase-like A01)
- CYP78A8 (cytochrome P450, family 78, subfamily A, polypeptide 8)
- DOT1 (Glycine-rich protein family)
- emb2737 (embryo defective 2737)
- ERF1 (ethylene response factor 1)
- ERF5 (ethylene responsive element binding factor 5)
- FRK1 (FLG22-induced receptor-like kinase 1)
- GBF3 (G-box binding factor 3)
- HB-7
- HINT4 (histidine triad nucleotide-binding 4)
- IRT1 (iron-regulated transporter 1)
- LPA66 (Pentatricopeptide repeat (PPR) superfamily protein)
- MAX2 (RNI-like superfamily protein)
- MES11 (methyl esterase 11)
- MT2A (metallothionein 2A)
- MYB15 (myb domain protein 15)
- ORC4 (origin recognition complex subunit 4)
- PHV (Homeobox-leucine zipper family protein / lipid-binding START domain-containing protein)
- PIRL8 (plant intracellular ras group-related LRR 8)
- RAC10 (RAC-like 10)
- RALFL11 (ralf-like 11)
- RCAR1 (regulatory component of ABA receptor 1)
- SAG101 (senescence-associated gene 101)
- SAG12 (senescence-associated gene 12)
- SEU (SEUSS transcriptional co-regulator)
- SQD1 (sulfoquinovosyldiacylglycerol 1)
- WIP5 (WIP domain protein 5)
- WRKY13 (WRKY DNA-binding protein 13)
- WRKY18 (WRKY DNA-binding protein 18)
- WRKY22 (WRKY family transcription factor)
- WRKY29 (WRKY family transcription factor)
- WRKY42 (WRKY family transcription factor)
- WRKY58 (WRKY DNA-binding protein 58)
- WRKY6 (WRKY family transcription factor)
- WRKY62 (WRKY DNA-binding protein 62)
- ZF3 (zinc-finger protein 3)
- ZIP9 (ZIP metal ion transporter family)
